(Gal)2 (GalNAc)1 (ManNAc)1 (*)2
KEGG glycan G12641

## Properties
* Composition: (Gal)2 (GalNAc)1 (ManNAc)1 (*)2

## Cross-references
* GlyTouCan: G40148IO
* JCGGDB: JCGG-STR016344

## References
* Haseley S and Wilkinson SG. Structure of the O18 antigen from Acinetobacter baumannii. Carbohydr Res 301:187-92 (1997) PMID:9232839
